9 reactions in ModelSEED biochemistry, ordered through shared intermediates.

1. O2 + 2 L-Tyrosine => 2 L-Dopa
  1,2-Benzenediol:oxygen oxidoreductase, rxn00024; EC 1.10.3.1
2. O2 + L-Dopa => H+ + 5-(L-Alanin-3-yl)-2-hydroxy-cis,cis-muconate 6-semialdehyde
  3,4-Dihydroxy-L-phenylalanine:oxygen 2,3-oxidoreductase (recyclizing), rxn01495; EC 1.13.11.30
3. 5-(L-Alanin-3-yl)-2-hydroxy-cis,cis-muconate 6-semialdehyde <=> H2O + H+ + (4Z)-4-[(2E)-3-carboxylato-3-hydroxyprop-2-en-1-ylidene]-3,4-dihydro-2H-pyrrole-2-carboxylate
  RXN-12854.c, rxn23203
4. H+ + (4Z)-4-[(2E)-3-carboxylato-3-hydroxyprop-2-en-1-ylidene]-3,4-dihydro-2H-pyrrole-2-carboxylate => 4-(3-carboxy-3-oxo-propenyl)-2,3-dihydro-1H-pyrrole-2-carboxylate
  RXN-12855.c, rxn23204
5. 4-propyl-L-proline + methylthiolincosamide <=> H2O + N-demethyllincomycin
  demethyllincomycin synthase, rxn23200; dG'0 1.2 +/- 0.5 kcal/mol (eQuilibrator)
6. S-Adenosyl-L-methionine + N-demethyllincomycin <=> S-Adenosyl-homocysteine + H+ + lincomycin A
  licomycin methyltransferase, rxn23201; EC 2.1.1.-
7. 4-propyl-L-proline => 1,2,3,6-tetradehydro-propylproline
  RXN-12860.c, rxn23209
8. 1,2,3,6-tetradehydro-propylproline => 4-(3-carboxy-3-oxo-propenyl)-2,3-dihydro-1H-pyrrole-2-carboxylate
  RXN-12859.c, rxn23208
9. O2 + L-Tyrosine => L-Dopa
  L-tyrosine monooxygenase, rxn24119

These steps belong to the MetaCyc pathway lincomycin biosynthesis.
Classes: Antibiotic Biosynthesis; Secondary Metabolite Biosynthesis